Organism: Saccharomyces cerevisiae S288C
Assembly: Heterodimer

Components:
1. DBF20 (Serine/threonine-protein kinase DBF20, UniProt P32328), 1 copy
2. MOB1 (DBF2 kinase activator protein MOB1, UniProt P40484), 1 copy

EC: 2.7.11.1
Rhea reactions: RHEA:17989, RHEA:46608
Evidence: physical interaction evidence used in manual assertion (ECO:0000353); intact:EBI-25610693
References: PMID 9528782, PMID 22573892

Complex: DBF20-MOB1 kinase complex
Complex Portal accession: CPX-5341
Also called: DBF2-MOB1

Probable role in exit from mitosis during the cell cycle. By parology to DBF2-MOB1 kinase complex (CPX-1683), the complex once activated, translocates to the nucleus where it phosphorylates an unknown protein to dislodge CDC14 (Q00684) from NET1 (P47035), resulting in diffusion of CDC14 throughout the nucleus. Phosphorylates CDC14 on several sites that flank the C-terminal nuclear localization signal (NLS) sequences, thereby inhibiting the NLS. Because of this, phosphorylated CDC14 molecules that escape to the cytoplasm cannot efficiently return to the nucleus and dephosphorylate substrates such as CDH1 (P53197) and SWI5 (P08153). Phosphorylates chitin synthase CHS2 (P14180) to regulate cytokinesis.

Properties: This complex is paralogous to the DBF2-MOB1 kinase complex (CPX-1683) and is assumed to have the same functionality however DBF2 (P22204) accounts for the bulk of the activity, with DBF20 playing a minor role. A dbf2/dbf20 double deletion is embryonically lethal.

Gene Ontology: protein serine/threonine kinase activity (GO:0004674); regulation of cytokinesis (GO:0032465); exit from mitosis (GO:0010458); serine/threonine protein kinase complex (GO:1902554)